TPP regulon
Corynebacterium aurimucosum ATCC 700975, RegPrecise 3

Biological process: Thiamine biosynthesis
Effector: Thiamine pyrophosphate
Regulator family: RF00059
Regulog: TPP - Corynebacteriaceae
Regulator type: RNA regulatory element
Size: 10 genes in 2 operons
Method: comparative genomics reconstruction; positions are relative to the first gene's start codon

Regulated operons:
Operon thiC-thiE-thiO-thiS-thiG-thiF
  Element: TGATACCCCACGGGT... at -109 (score 52.9)
  thiC (cauri_1573): Phosphomethylpyrimidine synthase
  thiE (cauri_1574): Thiamin-phosphate pyrophosphorylase (EC 2.5.1.3)
  thiO (cauri_1575): Glycine oxidase ThiO (EC 1.4.3.19)
  thiS (cauri_1576): Sulfur carrier protein ThiS
  thiG (cauri_1577): Thiazole synthase
  thiF (cauri_1578): Sulfur carrier protein adenylyltransferase ThiF
Operon ykoE-ykoD-ykoC-hmpK
  Element: CACATCGTCACGGGT... at -166 (score 50.4)
  ykoE (cauri_0372): Substrate-specific component YkoE of thiamin-regulated ECF transporter for HydroxyMethylPyrimidine
  ykoD (cauri_0373): Duplicated ATPase component YkoD of energizing module of thiamin-regulated ECF transporter for HydroxyMethylPyrimidine
  ykoC (cauri_0374): Transmembrane component YkoC of energizing module of thiamin-regulated ECF transporter for HydroxyMethylPyrimidine
  hmpK (cauri_0375): predicted hydroxymethylpyrimidine kinase
